Causal activity model. Organism: Danio rerio.

1. activity of psme3 [PMID 29702196]
   is causally upstream of or within sprouting angiogenesis [PMID 29702196]

Gene products: psme3

Model: ZDB-PUB-190807-21